MNXR129403: L-amino-acid oxidase

Reaction: compound 0105271 (MNXM1112489) + NH4(+) (MNXM729302) + H2O2 (MNXM732620) = Dehydro-proline (MNXM1368572) + O2 (MNXM735438) + H2O (WATER)
Not balanced or not checked.
Compounds:
- compound 0105271 (MNXM1112489; envipathM:650babc9-9d68-4b73-9332-11972ca26f7b/compound/20eeba71-192f-4b54-9525-6f2b8dabbb40), C5H5O3, charge -1, SMILES CC=CC(=O)C(=O)[O-]
- NH4(+) (MNXM729302; chebi:28938), H4N, charge 1, SMILES [H][N+]([H])([H])[H]
- H2O2 (MNXM732620; chebi:16240), H2O2, charge 0, SMILES [H]OO[H]
- Dehydro-proline (MNXM1368572; chebi:194703), C5H7NO2, charge 0, SMILES O=C(O)[C@@H]1C=CCN1
- O2 (MNXM735438; chebi:15379), O2, charge 0, SMILES O=O
- H2O (WATER; mnx:WATER), H2O, charge 0, SMILES [H]O[H]
EC numbers: 1.4.3.2 (L-amino-acid oxidase)

The same reaction in each source database:
- SABIO-RK 10060: H2O + O2 + 3,4-Dehydro-L-proline = NH3 + H2O2 + 2-Oxopent-3-enoate
